Complex: Dynactin complex
Organism: Drosophila melanogaster
Complex Portal accession: CPX-2434
Also called: Dynein activator complex

Enhances the processivity of cytoplasmic dynein, the major minus end-directed microtubule motor, and acts as an adapter between dynein and the cargo by increasing dynein processivity.

Gene Ontology: dynein-driven meiotic oscillatory nuclear movement (GO:0030989); dynactin complex (GO:0005869)

Components:
DCTN1-p150 (Dynactin subunit 1, UniProt P13496)
Arp1 (Actin-related protein 1, UniProt P45889)
cpb (F-actin-capping protein subunit beta, UniProt P48603)
Dred (UniProt Q7JQV2)
DCTN4-p62 (UniProt Q7K130)
DCTN2-p50 (Dynactin subunit 2, UniProt Q7K2D2)
DCTN6-p27 (UniProt Q9VIZ1)
DCTN5-p25 (UniProt Q9VJQ6)
Arp10 (UniProt Q9VWE8)
DCTN3-p24 (UniProt Q9W1V8)
cpa (F-actin-capping protein subunit alpha, UniProt Q9W2N0)

Evidence: biological system reconstruction evidence based on inference from background scientific knowledge used in manual assertion (ECO:0005547)
References: PMID 25794683, PMID 12857853, PMID 22726940